Relations of Homo sapiens SNCA in Comparative Toxicogenomics Database, through Pathway Commons
Gene-to-gene relations here were derived automatically, often by joining two papers through a shared chemical. They need not mean that one gene acts on the other.

SNCA catalyses a step that precedes the step catalysed by ABCC1 [PMID 17272743, 19053318, 27424009]; COMT [PMID 11160877, 17131421, 19032594, 22319455, 27026137]; F2 [PMID 2030746, 24989254, 35288162]; GJA1 [PMID 17687502, 24989254]; GPX1 [PMID 8428933, 15184668]; GPX2 [PMID 8428933]; GSTA1 [PMID 8886613, 9084911, 15946636, 27026137, 27424009]; GSTA2 [PMID 9084911, 9877184, 15946636, 27026137, 27424009]; GSTA4 [PMID 14727915, 27026137, 27424009]; GSTM1 [PMID 6095330, 7826396, 8886613, 9084911, 9545290, 10973735 and 2 more]; GSTM2 [PMID 8924604, 10858281, 27026137, 27424009]; GSTM3 [PMID 9545290, 27026137, 27424009]; GSTP1 [PMID 7826396, 8886613, 9877184, 15231573, 27026137, 27424009]; GSTT1 [PMID 14727918, 27026137, 27424009]; GSTZ1 [PMID 1846734, 27026137, 27424009]; IL1B [PMID 15234109, 24452053, 27424009]; INS [PMID 24989254]; MAOA [PMID 17131421, 19032594, 22319455, 26721607, 27026137]; MAOB [PMID 17131421, 19032594, 22319455, 26721607, 27026137, 30036687]; MPO [PMID 27026137, 27424009, 34085520]; OAS1 [PMID 15732009, 24989254]; PANX1 [PMID 19213873, 24989254]; SCT [PMID 16168596, 17131421, 19032594, 22319455, 27026137]; SOD1 [PMID 19243126]; SOD2 [PMID 22429591].
SNCA catalyses a step that precedes the step catalysed by SULT1A1 [PMID 10623578, 17131421, 19032594, 22319455, 27026137]; SULT1A3 [PMID 10623578, 11181495, 14570759, 17131421, 19032594, 19646966 and 2 more].
SNCA changes the state of ABCC1 [PMID 15579473, 15628876, 27026137, 27424009]; AKR1B1 [PMID 11306073, 27026137, 27424009]; AKT1 [PMID 30296409]; ALB [PMID 23246481, 23791970, 27026137, 27424009]; AMY1A [PMID 32714076]; APP [PMID 22906069, 25211009]; AR [PMID 27424009, 28478275]; AS3MT [PMID 22955273, 25349987, 27026137, 27424009, 27721063]; ATF4 [PMID 24515801, 27026137, 27424009]; ATM [PMID 30296409]; ATP5PF [PMID 15234109, 15949477, 24452053, 27424009]; ATP7A [PMID 21242307]; ATP7B [PMID 21242307]; BCL2 [PMID 15234109, 17136320, 24452053, 27424009]; BECN1 [PMID 20525898]; BID [PMID 15234109, 15799720, 16157298, 16219905, 16647178, 19032594 and 6 more]; BRD4 [PMID 24759736]; CASP1 [PMID 19032594, 32968928]; CASP12 [PMID 19032594]; CASP3 [PMID 9989825, 10936186, 12140745, 12672908, 14505808, 14753751 and 77 more]; CASP7 [PMID 24515801, 27026137, 27424009, 34077701]; CASP8 [PMID 24515801, 27026137, 27424009]; CASP9 [PMID 12626342, 15876423, 20878536, 25005833, 25108166, 29902531 and 2 more]; CAV1 [PMID 21705337, 25512378]; CAVIN1 [PMID 21705337].
SNCA changes the state of CCL2 [PMID 10919993, 18303122, 26766292, 27026137, 27424009, 33491125]; CCL21 [PMID 33491125]; CCL25 [PMID 33491125]; CCL26 [PMID 33491125]; CCL5 [PMID 10919993, 21963154, 27026137, 27424009]; CD59 [PMID 12361925, 17045307]; CDH1 [PMID 18791180]; CDH5 [PMID 24211779]; CDKN1A [PMID 29486183]; CEBPB [PMID 9378980]; CLU [PMID 21242307]; CTNNB1 [PMID 24211779]; CXCL1 [PMID 33491125]; CXCL5 [PMID 33491125]; CXCL6 [PMID 33491125]; CXCL8 [PMID 8969274, 10919993, 15337792, 19706323, 20302854, 20457211 and 5 more]; CYCS [PMID 20525898]; CYP3A4 [PMID 18206979, 27026137, 27424009]; DKK4 [PMID 33491125]; DRD1 [PMID 12887611, 15985612, 17131421, 19032594, 22319455, 27026137]; DRD2 [PMID 17131421, 19032594, 19439595, 22319455, 27026137]; DRD3 [PMID 17131421, 19032594, 22319455, 27026137, 30102254, 31323226]; DRD4 [PMID 17131421, 19032594, 22319455, 27026137, 30102254, 31323226]; EDN1 [PMID 14623829, 20021702]; EIF4E [PMID 9545260].
SNCA changes the state of EIF4EBP1 [PMID 9545260]; FGF2 [PMID 8849686]; FGFR1 [PMID 8849686]; FN1 [PMID 15086456]; GADD45A [PMID 19032594, 25469469]; GAPDH [PMID 21827172, 27026137, 27424009]; GCLC [PMID 17131421, 19032594, 22319455, 23377617, 27026137]; GSTA1 [PMID 12147362, 27026137, 27424009]; GSTA3 [PMID 15454730, 15595823, 27026137, 27424009]; GSTM1 [PMID 22085405, 27026137, 27424009]; GSTZ1 [PMID 9396740, 11327815, 12852784, 15173170, 27026137, 27424009]; HMGB1 [PMID 17513788]; HMOX1 [PMID 21552291]; HPRT1 [PMID 7508562, 22539617]; HRAS [PMID 9345283, 27026137, 27424009]; HSPA1A [PMID 17513788]; HTR3A [PMID 17131421, 17360702, 19032594, 22319455, 27026137]; HTR3B [PMID 17131421, 17360702, 19032594, 22319455, 27026137]; ICAM1 [PMID 28214884]; IFNG [PMID 17079650, 18214930, 27026137, 27424009]; IKBKG [PMID 30296409]; IL10 [PMID 18214930, 27026137, 27424009]; IL12A; IL12B; IL13 [PMID 17079650, 18214930, 27026137, 27424009].
SNCA changes the state of IL18 [PMID 18951874]; IL1B [PMID 19032594, 26881113, 28484287, 29274434, 29611404, 32968928 and 5 more]; IL1R1 [PMID 16354686]; IL2 [PMID 15234109, 22429591, 24452053, 27424009]; IL22 [PMID 33491125]; IL4 [PMID 18214930, 27026137, 27424009]; IL6 [PMID 9378980, 10022265, 17079650, 19032594, 19457452, 19706323 and 11 more]; IL6ST [PMID 33491125]; INS [PMID 17131421, 18645345, 19032594, 22319455, 27026137]; JUN [PMID 19032594, 25469469]; KEAP1 [PMID 25742418]; LHB [PMID 33491125]; MAP2K7 [PMID 28939911]; MAP3K1 [PMID 10737593, 19032594]; MAP3K5 [PMID 28939911]; MAPT [PMID 16180106, 17131421, 19032594, 22319455, 25402454, 27026137]; MDM2 [PMID 21552291]; MEF2C [PMID 24290359]; MIF [PMID 33491125]; MMP2 [PMID 11929863, 15147517, 15234109, 15531749, 17561096, 24452053 and 2 more]; MMP9 [PMID 15147517, 15531749, 17015178, 27026137, 27424009]; MT-ND1 [PMID 9452319, 19032594]; MTOR [PMID 30296409]; MYD88 [PMID 16354686]; NFE2L2 [PMID 24866057, 29486183].
SNCA changes the state of NFKB1 [PMID 9378980, 9973483, 10022265, 11961005, 17640567, 27026137 and 1 more]; NFKBIA [PMID 21347231]; NOS3 [PMID 19105596]; NOTCH1 [PMID 25108166]; PARP1 [PMID 14505808, 14660655, 15198987, 15228596, 15234109, 15876423 and 37 more]; PIK3C3 [PMID 20525898]; PRKCD [PMID 25416158]; PRNP [PMID 15234109, 19697239, 24452053, 27424009]; PTK2 [PMID 11181820, 11329530, 12111836, 12140745, 12177198, 12472888 and 110 more]; RAF1 [PMID 10737593, 19032594]; RELA [PMID 9378980, 9973483, 10022265, 11961005, 17640567, 24759736 and 2 more]; SELE [PMID 28214884]; SIRT1 [PMID 25512378, 27026137, 27424009]; SLC18A2 [PMID 7912402, 17131421, 19032594, 22319455, 27026137]; SLC6A3 [PMID 17250655, 19032594]; SOD1 [PMID 15096637, 15620721, 17131421, 19032594, 22319455, 23612299 and 3 more]; SP1 [PMID 19105596]; SPP1 [PMID 33491125]; SQSTM1 [PMID 19032594, 26409479]; SREBF2 [PMID 18032389]; TNF [PMID 7539275, 11726202, 17079650, 18700057, 19032594, 19926933 and 14 more]; TNFRSF1A [PMID 15550384, 33491125]; TNFSF13B [PMID 33491125]; TP53 [PMID 12807757, 15234109, 15242773, 17136320, 21552291, 22886373 and 3 more]; TRAF6 [PMID 16354686].
SNCA changes the state of VCAM1 [PMID 28214884]; VDAC1 [PMID 20937774, 28343033]; VDAC2 [PMID 29229420]; VEGFA [PMID 19910455]; XBP1 [PMID 23885834].
SNCA controls consumption of chelidonine [PMID 27026137, 27424009]; diaziquone; diquat; ethanol [PMID 15234109, 24452053, 27026137, 27424009]; paraquat; tyramine [PMID 17131421, 22319455, 27026137].
SNCA controls expression of BAX [PMID 19646423, 31059759]; BCL2 [PMID 31059759]; CSF2; GCLC; HMOX1 [PMID 21735318]; IL1B [PMID 28539244]; IL6; MAPT [PMID 31783120]; SOD1; TNF.
SNCA controls production of ATP [PMID 24989254]; dopamine [PMID 17131421, 22319455, 27026137]; glutathione [PMID 27026137, 27424009]; glutathione disulfide [PMID 27424009]; hydrogen peroxide; reactive nitrogen species [PMID 24452053]; reactive oxygen species [PMID 15234109, 24452053, 27424009]; sapropterin [PMID 24148766].
SNCA has its expression controlled by DNAJB1 [PMID 16678164]; GBA1 [PMID 19576930]; GPX1 [PMID 19857570]; NEAT1 [PMID 29575151]; NOG [PMID 27188386]; PARK7 [PMID 29649621]; PRKN [PMID 31059759]; SIRT3 [PMID 27053302]; TNFAIP6 [PMID 35773961]; TRIB3 [PMID 31059759].
SNCA has its state changed by ABCB1 [PMID 15112361, 20150427]; ATOX1 [PMID 22355530, 32278528]; ATP7A [PMID 11350187, 14985339, 15467011, 15923132, 21336677, 22355530 and 5 more]; ATP7B [PMID 16549536, 22355530, 24368744, 24522273, 32278528]; BECN1 [PMID 21778691]; CLDN3 [PMID 22355530, 23053666]; CLDN4 [PMID 22355530, 23053666]; CYP1A1 [PMID 19666078, 27425033]; CYP1A2 [PMID 19666078, 27425033]; CYP1B1 [PMID 19666078, 27425033]; CYP2C19 [PMID 17690948, 30500380]; CYP3A4 [PMID 17690948, 30500380]; F2 [PMID 2125206, 25416158]; IL6 [PMID 24576911, 25416158]; LEP [PMID 10965932, 25416158]; MPO [PMID 17690948, 26262998]; MTHFR [PMID 22355530, 24583748]; NQO1 [PMID 25634539]; SCO1 [PMID 21563821, 22355530]; SCO2 [PMID 21563821, 22355530, 23345593]; SELENBP1 [PMID 22355530, 23720494]; SLC11A2 [PMID 23764342, 25416158]; SLC19A3 [PMID 19287320, 23754278, 26528626]; SLC22A1 [PMID 9260930, 11388889, 12110607, 16141367, 16142924, 19239227 and 9 more]; SLC22A2 [PMID 9260930, 12110607, 16141367, 17220237, 19287320, 19740083 and 4 more].
SNCA has its state changed by SLC22A23 [PMID 19287320, 23754278, 28597291]; SLC22A3 [PMID 9830022, 10966924, 12110607, 12411423, 16141367, 19287320 and 5 more]; SLC29A4 [PMID 19287320, 20858707, 23754278]; SLC30A10 [PMID 22926781, 24576911, 25416158, 26628504, 28860195]; SLC31A1 [PMID 22355530, 25594011, 32278528]; SLC31A2 [PMID 22355530, 24522273]; SLC39A14 [PMID 24576911, 25416158, 28860195]; SLC40A1 [PMID 22178646, 25416158]; SLC47A1 [PMID 19287320, 22419765, 23754278]; SLC47A2 [PMID 19287320, 22419765, 23754278]; SLC6A2 [PMID 19287320, 23754278, 24841869, 29908239]; SLC6A3 [PMID 17250655, 19287320, 23754278, 24841869, 29908239]; SLCO1A2 [PMID 20150427, 24947867]; SLCO1B1 [PMID 20150427, 24947867]; SLCO1B3 [PMID 20150427, 24947867]; SLCO2A1 [PMID 20150427, 24947867]; SLCO2B1 [PMID 20150427, 24947867]; SLCO5A1 [PMID 20150427, 24947867]; SMIM1 [PMID 22355530, 23720494]; SMOX [PMID 17690948, 23707493]; TF [PMID 8782865, 25416158]; TRPV6 [PMID 21146870, 25416158].
SNCA is affected by (R,R,R)-alpha-tocopherol [PMID 16439141]; (RS)-1-benzyl-1,2,3,4-tetrahydroisoquinoline [PMID 15114628]; 1-methyl-4-phenyl-1,2,3,6-tetrahydropyridine [PMID 19857570]; 1-nitropyrene [PMID 19041380]; 2-methylcholine [PMID 21179406]; 2-naphthylamine [PMID 18247414]; 27-Hydroxycholesterol [PMID 18841091]; 3-hydroxybutyric acid [PMID 16239214]; 3-methyladenine [PMID 27133439]; 4,4'-sulfonyldiphenol [PMID 31601247]; 5-aza-2'-deoxycytidine [PMID 17891453, 19151715, 23300844, 23441691]; 8-Br-cAMP [PMID 22079614]; Anthocyanins [PMID 29976995]; Arsenic [PMID 25304211, 27413109]; Arsenic Trioxide [PMID 20458559]; CGP 52608 [PMID 28238834]; Calpeptin [PMID 24509835]; Copper; Corynoxine B [PMID 30578841]; FREE Fe [PMID 12401952]; GW 3965 [PMID 18841091]; Glyphosate [PMID 31874349]; Iron [PMID 12401952]; Lactic Acid [PMID 30851411]; Manganese [PMID 25416158, 32659473].
SNCA is affected by N(alpha)-methyl-L-tryptophan [PMID 31054353]; N-acetyl-L-cysteine [PMID 15114628]; N-benzyloxycarbonyl-L-leucyl-L-leucyl-L-leucinal [PMID 33157086]; N-methyl-4-phenylpyridinium [PMID 16678164, 17131421, 19287320, 23441691, 23754278, 26056851 and 9 more]; Nicotine [PMID 18247414]; O-acetylcarnitine [PMID 20414966]; Resveratrol [PMID 21778691]; S-butyl-DL-homocysteine (S,R)-sulfoximine [PMID 15114628]; Selegiline [PMID 12880480, 15114628]; Thioctic Acid [PMID 20414966]; U0126 [PMID 19857570]; acrolein [PMID 17690948]; alcohol [PMID 18055133]; aldehyde [PMID 25014914]; all-trans-retinoic acid [PMID 21934132]; ammonium chloride [PMID 23984410]; antimycin A [PMID 33512557]; arsenite(3-) [PMID 23974009]; azoxystrobin [PMID 33512557]; baicalein [PMID 27425033]; benzo[a]pyrene [PMID 17942131, 18247414, 21569818, 27901495, 32417428, 34332006]; beta-naphthoflavone [PMID 32858204]; bisphenol A [PMID 31601247, 33376534]; bortezomib [PMID 17895889]; butanal [PMID 26079696, 30002397].
SNCA is affected by caffeic acid [PMID 20150427]; cisplatin [PMID 23300844]; cobalt dichloride [PMID 11553618, 19320972]; cocaine [PMID 12684441, 16110277, 18055133, 19393250]; coenzyme Q10 [PMID 15114628]; conduritol B epoxide [PMID 19576930]; copper(II) chloride [PMID 11553618]; cypermethrin [PMID 27704156]; cytarabine [PMID 14535945]; deguelin [PMID 33512557]; dopamine [PMID 27026137]; dopaminechrome (enol form) [PMID 25634539]; dorsomorphin [PMID 27188386]; echinacoside [PMID 27432061]; entacapone [PMID 20150427]; entinostat [PMID 27188386]; ethanol [PMID 29432896]; fulvestrant [PMID 31601247]; gallic acid [PMID 20150427]; geraniol [PMID 27026137, 30141137]; heptanal [PMID 30002397]; hexanal [PMID 30002397]; hydrogen peroxide [PMID 19857570]; hydroxyurea [PMID 14535945]; iron dichloride [PMID 11553618].
SNCA is affected by iron(2+) sulfate (anhydrous) [PMID 27424009]; ivermectin [PMID 32959892]; lactacystin [PMID 16584840]; lead(0) [PMID 19921347]; linsidomine [PMID 12880480]; lithium chloride [PMID 23527032]; maneb [PMID 24290359, 26498265]; manganese(II) chloride [PMID 11553618, 23353026, 25416158, 28539244, 28986288, 29289693 and 1 more]; mercury dibromide [PMID 26272509, 27188386]; methamphetamine [PMID 16181420, 17904249, 25090657, 28661099, 31059759, 31783120 and 3 more]; nickel atom [PMID 24768652, 25583101]; nickel sulfate [PMID 22714537]; niclosamide [PMID 36318118]; nonanal [PMID 30002397]; octanal [PMID 30002397]; oxidopamine [PMID 19857570]; ozone [PMID 35430440]; paraquat [PMID 11707429, 17934957, 22292029, 23535362, 24290359, 24509835 and 6 more]; pentanal [PMID 26079696, 30002397]; polychlorobiphenyl [PMID 21334430]; proanthocyanidin [PMID 29976995]; probucol [PMID 16239214]; propanal [PMID 26079696, 30002397]; pyrogallol [PMID 20150427]; quercetin [PMID 20150427].
SNCA is affected by rotenone [PMID 11100151, 12177198, 15099020, 15114628, 15280438, 16219024 and 35 more]; sarin [PMID 19522546]; silicon dioxide [PMID 25895662]; sirolimus [PMID 32306690]; sodium arsenite [PMID 17645694, 22714537, 27413109]; staurosporine [PMID 19114014]; tamoxifen [PMID 14699072]; temozolomide [PMID 31758290]; testosterone enanthate [PMID 17440010]; tolcapone [PMID 20150427]; trichostatin A [PMID 17891453, 24935251]; valproic acid [PMID 19101580, 23179753, 24383497, 24935251, 25979313, 26272509 and 2 more].
SNCA is in a complex with HMGB1; RORA; YWHAB.